# methylmalonyl-CoA mutase, N-terminal domain
KEGG ortholog K01848
Symbol: mcmA1
EC: 5.4.99.2

## Reactions catalysed
* (R)-Methylmalonyl-CoA <=> Succinyl-CoA (R00833)

## Pathways
* Valine, leucine and isoleucine degradation (map00280)
* Glyoxylate and dicarboxylate metabolism (map00630)
* Propanoate metabolism (map00640)
* Carbon fixation pathways in prokaryotes (map00720)
* Metabolic pathways (map01100)
* Microbial metabolism in diverse environments (map01120)
* Carbon metabolism (map01200)

## Modules
* Hydroxypropionate-hydroxybutylate cycle (M00375)
* 3-Hydroxypropionate bi-cycle (M00376)
* Propanoyl-CoA metabolism, propanoyl-CoA => succinyl-CoA (M00741)

## Functional classification
* Enzymes > 5. Isomerases > 5.4  Intramolecular transferases > 5.4.99  Transferring other groups > 5.4.99.2  methylmalonyl-CoA mutase

## Cross-references
* COG: COG1884
* GO: 0004494
